iAT_PLT_636: Fatty acid oxidation
Organism: Homo sapiens
9 reactions and 5 genes.

reaction | equation | compartment | EC | gene rule | PMID
FAOXC204: Beta oxidation of long chain fatty acid | C20:4-CoA + 9 CoA + 5 FAD + 9 H2O + 9 NAD+ → 10 Acetyl-CoA + 5 FADH2 + 9 H+ + 9 NADH | mitochondria | - | ACADM or ACADS | -
FAOXC182806m: Beta oxidation of fatty acid | 5 CoA + 3 FAD + 5 H2O + Linoleic coenzyme A + 5 NAD+ → 5 Acetyl-CoA + 3 FADH2 + 5 H+ + 5 NADH + Octanoyl-CoA (n-C8:0CoA) | mitochondria | - | ACADM or ACADS | -
FAOXC80: Beta oxidation of med/long chain fatty acid | 3 CoA + 3 FAD + 3 H2O + 3 NAD+ + Octanoyl-CoA (n-C8:0CoA) → 4 Acetyl-CoA + 3 FADH2 + 3 H+ + 3 NADH | mitochondria | - | ACADM or ACADS | -
FAOXC1811603m: Beta oxidation  fatty acid | 5 CoA + 4 FAD + 5 H2O + 5 NAD+ + Octadecenoyl-CoA (n-C18:1CoA) → 5 Acetyl-CoA + 4 FADH2 + 5 H+ + 5 NADH + Octanoyl-CoA (n-C8:0CoA) | mitochondria | - | ACADM or ACADS | -
FAOXC180: Beta oxidation of long chain fatty acid | CoA + FAD + H2O + NAD+ + Stearoyl-CoA (n-C18:0CoA) → Acetyl-CoA + FADH2 + H+ + NADH + Palmitoyl-CoA (n-C16:0CoA) | mitochondria | - | ACADM or ACADS | -
FAOXC16080m: Beta oxidation of long chain fatty acid | 4 CoA + 4 FAD + 4 H2O + 4 NAD+ + Palmitoyl-CoA (n-C16:0CoA) → 4 Acetyl-CoA + 4 FADH2 + 4 H+ + 4 NADH + Octanoyl-CoA (n-C8:0CoA) | mitochondria | - | ACADM or ACADS | -
FAOXC160: Beta oxidation of long chain fatty acid | 7 CoA + 7 FAD + 7 H2O + 7 NAD+ + Palmitoyl-CoA (n-C16:0CoA) → 8 Acetyl-CoA + 7 FADH2 + 7 H+ + 7 NADH | mitochondria | - | ACADM or ACADS | -
ETFQO: Electron transfer flavoprotein-ubiquinone oxidoreductase | Electron transfer flavoprotein reduced + Ubiquinone-10 → Electron transfer flavoprotein oxidized + Ubiquinol-10 | mitochondria | - | ETFDH | -
ETF: Electron transfer flavoprotein | Electron transfer flavoprotein oxidized + FADH2 → Electron transfer flavoprotein reduced + FAD | mitochondria | - | ETFA and ETFB | -